Il1rap: innate immunity interactions
Curated in InnateDB. Organism: Mus musculus.

- Il1rap physically associates with Il1rl1 (physical association). anti tag coimmunoprecipitation, epithelial cell, embryonic kidney cell line, PMID 18003919